Curated chemical-gene interactions, Comparative Toxicogenomics Database
Organism: Electrophorus

Interactions in context:
- the compound inhibits the reaction [N-ethylmercapto-3-4-dihydroxy-2-hydroxymethylpyrrolidine results in decreased activity of ACHE protein] (PMID 31163137)

Compound: Obidoxime Chloride (MeSH D009768)
